SPIB: innate immunity interactions
Curated in InnateDB. Organism: Homo sapiens.

SPIB interacts with IL10 (physical association; IL10 dna). chromatin immunoprecipitation assays, B cell, blood, PMID 20072143
SPIB interacts with Sfpi1 (physical association; SPIB dna). pull down, PMID 11342629
SPIB physically interacts with Sfpi1 (physical interaction). pull down, PMID 10196196
TCF4 interacts with SPIB (physical association; SPIB dna). chromatin immunoprecipitation assays, plasmacytoid dendritic cell, lymphoma cell line, PMID 18854153